Pathway figure: Metabolic pathway map constructed using the E-Cell RBC model
Paper: A Metabolic Model of Human Erythrocytes: Practical Application of the E-Cell Simulation Environment. Ayako Yachie-Kinoshita, et al. J Biomed Biotechnol. 2010;2010:642420. PMC2896712, Figure 2
Text mining of the figure suggests these Homo sapiens genes: MGP, PGP, AD6

Caption: A Metabolic pathway map constructed using the E-Cell RBC model. The complete reaction network of the metabolism in the E-Cell RBC model. MgX/oxyHbX/deoxyHbX/band3X denotes the complex formed by compound “X” and Mg2+, oxyhemoglobin, deoxyhemoglobin, or band 3, respectively. Abbreviations used in this figure: GLC, glucose; G6P, glucose-6-phosphate; F6P, fructose-6-phosphate; F1,6-BP, fructose-1,6-bisphosphate; DHAP, dihydroxyacetone phosphate; GA3P, glyceraldehyde-3-phosphate; 1,3-BPG, 1,3-bisphosphoglycerate; 2,3-BPG, 2,3-bisphosphoglycerate; 3PG, 3-phosphoglycerate; 2PG, 2-phosphoglycerate; PEP, phosphoenolpyruvate; PYR, pyruvate; LAC, lactate; GL6P, gluconolactone-6-phosphate; GO6P, gluconate-6-phosphate; RU5P, ribulose-5-phosphate; X5P, xylulose-5-phosphate; E4P, erythrose-4-phosphate; S7P, sedoheptulose-7-phosphate; R5P, ribose-5-phosphate; PRPP, 5-phosphoribosyl-1-phosphate; ADE, adenine; IMP, inosine monophosphate; R1P, ribose-1-phosphate; INO, inosine; ADO, adenosine; HX, hypoxanthine; AMP, adenosine monophosphate; ADP, adenosine diphosphate; ATP, adenosine triphosphate; NADP, nicotinamide adenine dinucleotide phosphate; NADPH, nicotinamide adenine dinucleotide phosphate (reduced); NAD, nicotinamide adenine dinucleotide; NADH, nicotinamide adenine dinucleotide (reduced); Ki, potassium ion; Nai, Sodium ion; Pi, inorganic phosphate; L_GC, L-glutamyl cysteine; GSH, glutathione (reduced); GSSG, glutathione (oxidized).
